# tRNA containing 6-isopentenyladenosine
KEGG compound C04432
Also called: N6-(3-Methylbut-2-en-1-yl)-adenosine in tRNA; N6-(3-Methylbut-2-en-1-yl)-adenine in tRNA; N6-Dimethylallyladenine in tRNA

[Properties]
Formula: C15H22N5O7P(C5H8O6PR)n(C5H8O6PR)n

[Reactions]
Dimethylallyl diphosphate + tRNA adenine <=> Diphosphate + tRNA containing 6-isopentenyladenosine (R01122, EC 2.5.1.75)
tRNA containing 6-isopentenyladenosine <=> cis-Prenyl-tRNA (R08077)
tRNA containing 6-isopentenyladenosine + Sulfur donor + 2 S-Adenosyl-L-methionine <=> 2-Methylthio-N6-dimethylallyladenine in tRNA + S-Adenosyl-L-homocysteine + L-Methionine + 5'-Deoxyadenosine (R10645, EC 2.8.4.3)
tRNA containing 6-isopentenyladenosine + Sulfur donor + S-Adenosyl-L-methionine <=> 2-Thio-N6-dimethylallyladenine in tRNA + L-Methionine + 5'-Deoxyadenosine (R10646, EC 2.8.4.3)

[Pathways]
Zeatin biosynthesis (map00908)
Metabolic pathways (map01100)
Biosynthesis of secondary metabolites (map01110)

[Comment]
Generic compound in reaction hierarchy

[Cross-references]
PubChem: 7063
